Transport, Inner Membrane in Escherichia coli W (part 1 of 3)
Subsystem of iEC1364_W, a genome-scale metabolic model of Escherichia coli W. It holds 327 reactions and 248 genes.
The model file names no subsystems; reactions are grouped by the subsystem or pathway that their identifiers have in BiGG, VMH, KEGG or MetaCyc, so a group may be only a fragment of its pathway.

reaction | equation | compartment | EC | gene rule | PMID
2AGPE120tipp: 2-Acyl-sn-glycero-3-phosphoethanolamine (n-C12:0) transporter via facilitated diffusion (periplasm) | 2-Acyl-sn-glycero-3-phosphoethanolamine (n-C12:0) [periplasm] → 2-Acyl-sn-glycero-3-phosphoethanolamine (n-C12:0) [cytosol] | several | - | lplT [ECW_m3078] | -
2AGPE140tipp: 2-Acyl-sn-glycero-3-phosphoethanolamine (n-C14:0) transporter via facilitated diffusion (periplasm) | 2-Acyl-sn-glycero-3-phosphoethanolamine (n-C14:0) [periplasm] → 2-Acyl-sn-glycero-3-phosphoethanolamine (n-C14:0) [cytosol] | several | - | lplT [ECW_m3078] | -
2AGPE141tipp: 2-Acyl-sn-glycero-3-phosphoethanolamine (n-C14:1) transporter via facilitated diffusion (periplasm) | 2-Acyl-sn-glycero-3-phosphoethanolamine (n-C14:1) [periplasm] → 2-Acyl-sn-glycero-3-phosphoethanolamine (n-C14:1) [cytosol] | several | - | lplT [ECW_m3078] | -
2AGPE160tipp: 2-Acyl-sn-glycero-3-phosphoethanolamine (n-C16:0) transporter via facilitated diffusion (periplasm) | 2-Acyl-sn-glycero-3-phosphoethanolamine (n-C16:0) [periplasm] → 2-Acyl-sn-glycero-3-phosphoethanolamine (n-C16:0) [cytosol] | several | - | lplT [ECW_m3078] | -
2AGPE161tipp: 2-Acyl-sn-glycero-3-phosphoethanolamine (n-C16:1) transporter via facilitated diffusion (periplasm) | 2-Acyl-sn-glycero-3-phosphoethanolamine (n-C16:1) [periplasm] → 2-Acyl-sn-glycero-3-phosphoethanolamine (n-C16:1) [cytosol] | several | - | lplT [ECW_m3078] | -
2AGPE180tipp: 2-Acyl-sn-glycero-3-phosphoethanolamine (n-C18:0) transporter via facilitated diffusion (periplasm) | 2-Acyl-sn-glycero-3-phosphoethanolamine (n-C18:0) [periplasm] → 2-Acyl-sn-glycero-3-phosphoethanolamine (n-C18:0) [cytosol] | several | - | lplT [ECW_m3078] | -
2AGPE181tipp: 2-Acyl-sn-glycero-3-phosphoethanolamine (n-C18:1) transporter via facilitated diffusion (periplasm) | 2-Acyl-sn-glycero-3-phosphoethanolamine (n-C18:1) [periplasm] → 2-Acyl-sn-glycero-3-phosphoethanolamine (n-C18:1) [cytosol] | several | - | lplT [ECW_m3078] | -
12DGR120tipp: 1,2 diacylglycerol transport via flipping (periplasm to cytoplasm, n-C12:0) | 1,2-Diacyl-sn-glycerol (didodecanoyl, n-C12:0) [periplasm] → 1,2-Diacyl-sn-glycerol (didodecanoyl, n-C12:0) [cytosol] | several | - | - | -
12DGR140tipp: 1,2 diacylglycerol transport via flipping (periplasm to cytoplasm, n-C14:0) | 1,2-Diacyl-sn-glycerol (ditetradecanoyl, n-C14:0) [periplasm] → 1,2-Diacyl-sn-glycerol (ditetradecanoyl, n-C14:0) [cytosol] | several | - | - | -
12DGR141tipp: 1,2 diacylglycerol transport via flipping (periplasm to cytoplasm, n-C14:1) | 1,2-Diacyl-sn-glycerol (ditetradec-7-enoyl, n-C14:1) [periplasm] → 1,2-Diacyl-sn-glycerol (ditetradec-7-enoyl, n-C14:1) [cytosol] | several | - | - | -
12DGR160tipp: 1,2 diacylglycerol transport via flipping (periplasm to cytoplasm, n-C16:0) | 1,2-Diacyl-sn-glycerol (dihexadecanoyl, n-C16:0) [periplasm] → 1,2-Diacyl-sn-glycerol (dihexadecanoyl, n-C16:0) [cytosol] | several | - | - | -
12DGR161tipp: 1,2 diacylglycerol transport via flipping (periplasm to cytoplasm, n-C16:1) | 1,2-Diacyl-sn-glycerol (dihexadec-9-enoyl, n-C16:1) [periplasm] → 1,2-Diacyl-sn-glycerol (dihexadec-9-enoyl, n-C16:1) [cytosol] | several | - | - | -
12DGR180tipp: 1,2 diacylglycerol transport via flipping (periplasm to cytoplasm, n-C18:0) | 1,2-Diacyl-sn-glycerol (dioctadecanoyl, n-C18:0) [periplasm] → 1,2-Diacyl-sn-glycerol (dioctadecanoyl, n-C18:0) [cytosol] | several | - | - | -
12DGR181tipp: 1,2 diacylglycerol transport via flipping (periplasm to cytoplasm, n-C18:1) | 1,2-Diacyl-sn-glycerol (dioctadec-11-enoyl, n-C18:1) [periplasm] → 1,2-Diacyl-sn-glycerol (dioctadec-11-enoyl, n-C18:1) [cytosol] | several | - | - | -
12PPDRtpp: (R)-Propane-1,2-diol facilitated transport (periplasm) | (R)-Propane-1,2-diol [periplasm] ⇌ (R)-Propane-1,2-diol [cytosol] | several | - | - | -
12PPDStpp: (S)-Propane-1,2-diol facilitated transport (periplasm) | (S)-Propane-1,2-diol [periplasm] ⇌ (S)-Propane-1,2-diol [cytosol] | several | - | - | -
2AGPG120tipp: 2-Acyl-sn-glycero-3-phosphoglycerol (n-C12:0) transporter via facilitated diffusion (periplasm) | 2-Acyl-sn-glycero-3-phosphoglycerol (n-C12:0) [periplasm] → 2-Acyl-sn-glycero-3-phosphoglycerol (n-C12:0) [cytosol] | several | - | lplT [ECW_m3078] | -
14GLUCANabcpp: 1,4-alpha-D-glucan transport via ABC system (periplasm) | 1,4-alpha-D-glucan [periplasm] + ATP [cytosol] + H2O [cytosol] → 1,4-alpha-D-glucan [cytosol] + ADP [cytosol] + H+ [cytosol] + Phosphate [cytosol] | several | - | malE [ECW_m4397] and malF [ECW_m4396] and malG [ECW_m4395] and malK [ECW_m4399] | -
2AGPG140tipp: 2-Acyl-sn-glycero-3-phosphoglycerol (n-C14:0) transporter via facilitated diffusion (periplasm) | 2-Acyl-sn-glycero-3-phosphoglycerol (n-C14:0) [periplasm] → 2-Acyl-sn-glycero-3-phosphoglycerol (n-C14:0) [cytosol] | several | - | lplT [ECW_m3078] | -
2AGPG141tipp: 2-Acyl-sn-glycero-3-phosphoglycerol (n-C14:1) transporter via facilitated diffusion (periplasm) | 2-Acyl-sn-glycero-3-phosphoglycerol (n-C14:1) [periplasm] → 2-Acyl-sn-glycero-3-phosphoglycerol (n-C14:1) [cytosol] | several | - | lplT [ECW_m3078] | -
23DAPPAt2pp: 2,3-diaminopropionate transport in via proton symport | 2,3-diaminopropionate [periplasm] + H+ [periplasm] → 2,3-diaminopropionate [cytosol] + H+ [cytosol] | several | - | - | -
2AGPG160tipp: 2-Acyl-sn-glycero-3-phosphoglycerol (n-C16:0) transporter via facilitated diffusion (periplasm) | 2-Acyl-sn-glycero-3-phosphoglycerol (n-C16:0) [periplasm] → 2-Acyl-sn-glycero-3-phosphoglycerol (n-C16:0) [cytosol] | several | - | lplT [ECW_m3078] | -
2AGPG161tipp: 2-Acyl-sn-glycero-3-phosphoglycerol (n-C16:1) transporter via facilitated diffusion (periplasm) | 2-Acyl-sn-glycero-3-phosphoglycerol (n-C16:1) [periplasm] → 2-Acyl-sn-glycero-3-phosphoglycerol (n-C16:1) [cytosol] | several | - | lplT [ECW_m3078] | -
2AGPG180tipp: 2-Acyl-sn-glycero-3-phosphoglycerol (n-C18:0) transporter via facilitated diffusion (periplasm) | 2-Acyl-sn-glycero-3-phosphoglycerol (n-C18:0) [periplasm] → 2-Acyl-sn-glycero-3-phosphoglycerol (n-C18:0) [cytosol] | several | - | lplT [ECW_m3078] | -
2AGPA120tipp: 2-Acyl-sn-glycero-3-phosphatidate (n-C12:0) transporter via facilitated diffusion (periplasm) | 2-dodecanoyl-sn-glycerol 3-phosphate [periplasm] → 2-dodecanoyl-sn-glycerol 3-phosphate [cytosol] | several | - | lplT [ECW_m3078] | -
2AGPA140tipp: 2-Acyl-sn-glycero-3-phosphatidate (n-C14:0) transporter via facilitated diffusion (periplasm) | 2-tetradecanoyl-sn-glycerol 3-phosphate [periplasm] → 2-tetradecanoyl-sn-glycerol 3-phosphate [cytosol] | several | - | lplT [ECW_m3078] | -
2AGPG181tipp: 2-Acyl-sn-glycero-3-phosphoglycerol (n-C18:1) transporter via facilitated diffusion (periplasm) | 2-Acyl-sn-glycero-3-phosphoglycerol (n-C18:1) [periplasm] → 2-Acyl-sn-glycero-3-phosphoglycerol (n-C18:1) [cytosol] | several | - | lplT [ECW_m3078] | -
2AGPA141tipp: 2-Acyl-sn-glycero-3-phosphatidate (n-C14:1) transporter via facilitated diffusion (periplasm) | 2-tetradec-7-enoyl-sn-glycerol 3-phosphate [periplasm] → 2-tetradec-7-enoyl-sn-glycerol 3-phosphate [cytosol] | several | - | lplT [ECW_m3078] | -
2AGPA160tipp: 2-Acyl-sn-glycero-3-phosphatidate (n-C16:0) transporter via facilitated diffusion (periplasm) | 2-hexadecanoyl-sn-glycerol 3-phosphate [periplasm] → 2-hexadecanoyl-sn-glycerol 3-phosphate [cytosol] | several | - | lplT [ECW_m3078] | -
2AGPA161tipp: 2-Acyl-sn-glycero-3-phosphatidate (n-C16:1) transporter via facilitated diffusion (periplasm) | 2-hexadec-9-enoyl-sn-glycerol 3-phosphate [periplasm] → 2-hexadec-9-enoyl-sn-glycerol 3-phosphate [cytosol] | several | - | lplT [ECW_m3078] | -
2AGPA180tipp: 2-Acyl-sn-glycero-3-phosphatidate (n-C18:0) transporter via facilitated diffusion (periplasm) | 2-octadecanoyl-sn-glycerol 3-phosphate [periplasm] → 2-octadecanoyl-sn-glycerol 3-phosphate [cytosol] | several | - | lplT [ECW_m3078] | -
2AGPA181tipp: 2-Acyl-sn-glycero-3-phosphatidate (n-C18:1) transporter via facilitated diffusion (periplasm) | 2-octadec-11-enoyl-sn-glycerol 3-phosphate [periplasm] → 2-octadec-11-enoyl-sn-glycerol 3-phosphate [cytosol] | several | - | lplT [ECW_m3078] | -
ACGAptspp: N-Acetyl-D-glucosamine transport via PEP:Pyr PTS  (periplasm) | N-Acetyl-D-glucosamine [periplasm] + Phosphoenolpyruvate [cytosol] → N-Acetyl-D-glucosamine 6-phosphate [cytosol] + Pyruvate [cytosol] | several | - | (crr [ECW_m2646] and ptsG [ECW_m1209] and ptsH [ECW_m2644] and ptsI [ECW_m2645]) or (nagE [ECW_m0730] and ptsH [ECW_m2644] and ptsI [ECW_m2645]) | -
PYRt2rpp: Pyruvate reversible transport via proton symport (periplasm) | H+ [periplasm] + Pyruvate [periplasm] ⇌ H+ [cytosol] + Pyruvate [cytosol] | several | - | - | -
5DGLCNt2rpp: 5-Dehydro-D-gluconate transport via proton symport, reversible (periplasm) | 5-Dehydro-D-gluconate [periplasm] + H+ [periplasm] ⇌ 5-Dehydro-D-gluconate [cytosol] + H+ [cytosol] | several | - | idnT [ECW_m4625] | -
5MTRtpp: 5-Methylthio-D-ribose transport via proton symport (periplasm) | 5-Methylthio-D-ribose [cytosol] + H+ [cytosol] → 5-Methylthio-D-ribose [periplasm] + H+ [periplasm] | several | - | - | -
ACMANAptspp: N-acetyl-D-mannosamine transport via PTS  (periplasm) | N-Acetyl-D-mannosamine [periplasm] + Phosphoenolpyruvate [cytosol] → N-Acetyl-D-mannosamine 6-phosphate [cytosol] + Pyruvate [cytosol] | several | - | manX [ECW_m1987] and manY [ECW_m1988] and manZ [ECW_m1989] and ptsH [ECW_m2644] and ptsI [ECW_m2645] | -
ACMUMptspp: N-acetylmuramate transport via PEP:Pyr PTS (periplasm) | N-Acetylmuramate [periplasm] + Phosphoenolpyruvate [cytosol] → N-acetylmuramate 6-phosphate [cytosol] + Pyruvate [cytosol] | several | - | crr [ECW_m2646] and murP [ECW_m2657] and ptsH [ECW_m2644] and ptsI [ECW_m2645] | -
ACNAMt2pp: N-acetylneuraminate proton symport (periplasm) | N-Acetylneuraminate [periplasm] + H+ [periplasm] → N-Acetylneuraminate [cytosol] + H+ [cytosol] | several | - | nanT [ECW_m3491] | -
ACALDtpp: Acetaldehyde reversible transport (periplasm) | Acetaldehyde [periplasm] ⇌ Acetaldehyde [cytosol] | several | - | none (spontaneous) | -
ACSERtpp: O-Acetyl-L-serine export via facilitated transport | O-Acetyl-L-serine [cytosol] → O-Acetyl-L-serine [periplasm] | several | - | eamB [ECW_m2807] or eamA [ECW_m1668] | -
ACt2rpp: Acetate reversible transport via proton symport (periplasm) | Acetate [periplasm] + H+ [periplasm] ⇌ Acetate [cytosol] + H+ [cytosol] | several | - | - | -
ACt4pp: Na+/Acetate symport (periplasm) | Acetate [periplasm] + Sodium [periplasm] → Acetate [cytosol] + Sodium [cytosol] | several | - | actP [ECW_m4433] | -
ADOCBLabcpp: Adenosylcobalamin transport via ABC system (periplasm) | Adenosylcobalamin [periplasm] + ATP [cytosol] + H2O [cytosol] → Adenosylcobalamin [cytosol] + ADP [cytosol] + H+ [cytosol] + Phosphate [cytosol] | several | - | btuC [ECW_m1880] and btuD [ECW_m1878] and btuF [ECW_m0155] | -
ADEt2rpp: Adenine transport via proton symport (reversible) (periplasm) | Adenine [periplasm] + H+ [periplasm] ⇌ Adenine [cytosol] + H+ [cytosol] | several | - | xanP [ECW_m3931] or yieG [ECW_m4013] | -
ADNt2pp: Adenosine transport in via proton symport (periplasm) | Adenosine [periplasm] + H+ [periplasm] → Adenosine [cytosol] + H+ [cytosol] | several | - | nupG [ECW_m3222] or nupC [ECW_m2625] | -
AKGt2rpp: 2-oxoglutarate reversible transport via symport (periplasm) | 2-Oxoglutarate [periplasm] + H+ [periplasm] ⇌ 2-Oxoglutarate [cytosol] + H+ [cytosol] | several | - | kgtP [ECW_m2816] | -
ALAALAabcpp: D-alanyl-D-alanine (DalaDala) transport via ABC system (periplasm) | D-Alanyl-D-alanine [periplasm] + ATP [cytosol] + H2O [cytosol] → ADP [cytosol] + D-Alanyl-D-alanine [cytosol] + H+ [cytosol] + Phosphate [cytosol] | several | - | (ddpA [ECW_m1615] and ddpB [ECW_m1614] and ddpC [ECW_m1613] and ddpD [ECW_m1612] and ddpF [ECW_m1611]) or (dppA [ECW_m3810] and dppB [ECW_m3809] and dppC [ECW_m3808] and dppD [ECW_m3807] and dppF [ECW_m3806]) | -
3HPPtpp: 3-hydroxypropionate transport via proton symport (periplasm) | 3-Hydroxypropanoate [cytosol] + H+ [cytosol] → 3-Hydroxypropanoate [periplasm] + H+ [periplasm] | several | - | - | -
ALAabcpp: L-alanine transport via ABC system (periplasm) | L-Alanine [periplasm] + ATP [cytosol] + H2O [cytosol] → ADP [cytosol] + L-Alanine [cytosol] + H+ [cytosol] + Phosphate [cytosol] | several | - | livF [ECW_m3713] and livG [ECW_m3714] and livH [ECW_m3716] and livJ [ECW_m3721] and livM [ECW_m3715] | -
ALAt2pp_copy2: L-alanine transport in via proton symport (periplasm) | L-Alanine [periplasm] + H+ [periplasm] ⇌ L-Alanine [cytosol] + H+ [cytosol] | several | - | - | -
ALAt2pp_copy1: L-alanine transport in via proton symport (periplasm) | L-Alanine [periplasm] + H+ [periplasm] → L-Alanine [cytosol] + H+ [cytosol] | several | - | cycA [ECW_m4572] | -
ALAt4pp: L-alanine transport in via sodium symport (periplasm) | L-Alanine [periplasm] + Sodium [periplasm] → L-Alanine [cytosol] + Sodium [cytosol] | several | - | yaaJ [ECW_m0008] | -
ALLTNt2rpp: Allantoin transport in via proton symport (periplasm) | Allantoin [periplasm] + H+ [periplasm] ⇌ Allantoin [cytosol] + H+ [cytosol] | several | - | ybbW [ECW_m0582] | -
ARBTNabcpp: Aerobactin transport via ABC system (periplasm) | Aerobactin [periplasm] + ATP [cytosol] + H2O [cytosol] → ADP [cytosol] + Aerobactin [cytosol] + H+ [cytosol] + Phosphate [cytosol] | several | - | fhuB [ECW_m0150] and fhuC [ECW_m0148] and fhuD [ECW_m0149] | -
CYSDabcpp: D-cysteine uptake via ABC system (periplasm) | ATP [cytosol] + D-Cysteine [periplasm] + H2O [cytosol] → ADP [cytosol] + D-Cysteine [cytosol] + H+ [cytosol] + Phosphate [cytosol] | several | - | - | -
ARBTptspp: Arbutin transport via PEP:Pyr PTS (periplasm) | Arbutin [periplasm] + Phosphoenolpyruvate [cytosol] → Arbutin 6-phosphate [cytosol] + Pyruvate [cytosol] | several | - | (bglF [ECW_m4021] and ptsH [ECW_m2644] and ptsI [ECW_m2645]) or (ascF [ECW_m2914] and ptsH [ECW_m2644] and ptsI [ECW_m2645]) | -
ASCBptspp: L-ascorbate transport via PEP:Pyr PTS (periplasm) | L-Ascorbate [periplasm] + Phosphoenolpyruvate [cytosol] → L-ascorbate-6-phosphate [cytosol] + Pyruvate [cytosol] | several | - | ptsH [ECW_m2644] and ptsI [ECW_m2645] and ulaC [ECW_m4557] and ulaB [ECW_m4556] and ulaA [ECW_m4555] | -
ASNabcpp: L-asparagine transport via ABC system (periplasm) | L-Asparagine [periplasm] + ATP [cytosol] + H2O [cytosol] → ADP [cytosol] + L-Asparagine [cytosol] + H+ [cytosol] + Phosphate [cytosol] | several | - | - | -
ASNt2rpp: L-asparagine reversible transport via proton symport (periplasm) | L-Asparagine [periplasm] + H+ [periplasm] ⇌ L-Asparagine [cytosol] + H+ [cytosol] | several | - | ansP [ECW_m1581] | -
ASO3t8pp: Arsenite efflux via ATP hydrolysis (periplasm) | Arsenite [cytosol] + ATP [cytosol] + H2O [cytosol] → ADP [cytosol] + Arsenite [periplasm] + H+ [cytosol] + Phosphate [cytosol] | several | 3.6.3.16 | arsB [ECW_m3762] | -
FUCtpp: L-fucose transport via proton symport (periplasm) | L-Fucose [periplasm] + H+ [periplasm] ⇌ L-Fucose [cytosol] + H+ [cytosol] | several | - | fucP [ECW_m3011] | -
ASPabcpp: L-aspartate transport via ABC system (periplasm) | L-Aspartate [periplasm] + ATP [cytosol] + H2O [cytosol] → ADP [cytosol] + L-Aspartate [cytosol] + H+ [cytosol] + Phosphate [cytosol] | several | 3.6.3.21 | gltI [ECW_m0710] and gltJ [ECW_m0708] and gltK [ECW_m0707] and gltL [ECW_m0706] | -
ASPt2pp_copy2: L-aspartate transport in via proton symport (periplasm) | L-Aspartate [periplasm] + H+ [periplasm] ⇌ L-Aspartate [cytosol] + H+ [cytosol] | several | - | - | -
ASPt2_2pp: Aspartate transport via proton symport (2 H) (periplasm) | L-Aspartate [periplasm] + 2 H+ [periplasm] → L-Aspartate [cytosol] + 2 H+ [cytosol] | several | - | dctA [ECW_m3791] | -
ASPt2_3pp: L-asparate transport via proton symport (3 H) (periplasm) | L-Aspartate [periplasm] + 3 H+ [periplasm] → L-Aspartate [cytosol] + 3 H+ [cytosol] | several | - | dcuA [ECW_m4499] or dcuB [ECW_m4483] | -
ASPt2pp_copy1: L-aspartate transport in via proton symport (periplasm) | L-Aspartate [periplasm] + H+ [periplasm] → L-Aspartate [cytosol] + H+ [cytosol] | several | - | gltP [ECW_m4443] | -
CBIuabcpp: Cobinamide transport via ABC system (uptake, periplasm) | ATP [cytosol] + Cobinamide [periplasm] + H2O [cytosol] → ADP [cytosol] + Cobinamide [cytosol] + H+ [cytosol] + Phosphate [cytosol] | several | 3.6.3.33 | btuC [ECW_m1880] and btuD [ECW_m1878] and btuF [ECW_m0155] | -
CBL1abcpp: Cob(1)alamin transport via ABC system (periplasm) | ATP [cytosol] + Cob(I)alamin [periplasm] + H2O [cytosol] → ADP [cytosol] + Cob(I)alamin [cytosol] + H+ [cytosol] + Phosphate [cytosol] | several | 3.6.3.33 | btuC [ECW_m1880] and btuD [ECW_m1878] and btuF [ECW_m0155] | -
BALAt2pp: Beta-alanine transport in via proton symport (periplasm) | Beta-Alanine [periplasm] + H+ [periplasm] → Beta-Alanine [cytosol] + H+ [cytosol] | several | - | cycA [ECW_m4572] | -
BTNt2ipp: Biotin transport via proton symport (periplasm) | Biotin [periplasm] + H+ [periplasm] → Biotin [cytosol] + H+ [cytosol] | several | - | - | -
CO2tpp: CO2 transporter via diffusion (periplasm) | CO2 [periplasm] ⇌ CO2 [cytosol] | several | - | none (spontaneous) | -
BUTSO3abcpp: Butanesulfonate transport via ABC system (periplasm) | ATP [cytosol] + Butanesulfonate [periplasm] + H2O [cytosol] → ADP [cytosol] + Butanesulfonate [cytosol] + H+ [cytosol] + Phosphate [cytosol] | several | - | (ssuA [ECW_m1046] and ssuB [ECW_m1043] and ssuC [ECW_m1044]) or (tauA [ECW_m0439] and tauB [ECW_m0440] and tauC [ECW_m0441]) | -
CGLYabcpp: L-Cysteinylglycine (Cys-Gly) transport via ABC system (periplasm) | ATP [cytosol] + Cys Gly [periplasm] + H2O [cytosol] → ADP [cytosol] + Cys Gly [cytosol] + H+ [cytosol] + Phosphate [cytosol] | several | - | dppA [ECW_m3810] and dppB [ECW_m3809] and dppC [ECW_m3808] and dppD [ECW_m3807] and dppF [ECW_m3806] | -
CHLabcpp: Choline transport via ABC system (periplasm) | ATP [cytosol] + Choline [periplasm] + H2O [cytosol] → ADP [cytosol] + Choline [cytosol] + H+ [cytosol] + Phosphate [cytosol] | several | - | yehW [ECW_m2330] and yehX [ECW_m2331] and yehY [ECW_m2332] and osmF [ECW_m2333] | -
CHLt2pp: Choline transport via proton symport (periplasm) | Choline [periplasm] + H+ [periplasm] → Choline [cytosol] + H+ [cytosol] | several | - | betT [ECW_m0388] or yeaV [ECW_m1970] | -
CHTBSptspp: Chitobiose transport via PEP:Pyr PTS (periplasm) | N,N'-diacetylchitobiose [periplasm] + Phosphoenolpyruvate [cytosol] → Diacetylchitobiose-6-phosphate [cytosol] + Pyruvate [cytosol] | several | - | ptsI [ECW_m2645] | -
CYTDt2pp: Cytidine transport in via proton symport (periplasm) | Cytidine [periplasm] + H+ [periplasm] → Cytidine [cytosol] + H+ [cytosol] | several | - | nupC [ECW_m2625] or nupG [ECW_m3222] | -
D_LACt2pp: D-lactate transport via proton symport (periplasm) | H+ [periplasm] + D-Lactate [periplasm] ⇌ H+ [cytosol] + D-Lactate [cytosol] | several | - | lldP [ECW_m3882] or glcA [ECW_m3240] | -
DADNt2pp: Deoxyadenosine transport in via proton symport (periplasm) | Deoxyadenosine [periplasm] + H+ [periplasm] → Deoxyadenosine [cytosol] + H+ [cytosol] | several | - | nupG [ECW_m3222] or nupC [ECW_m2625] | -
DALAt2pp: D-alanine transport in via proton symport (periplasm) | D-Alanine [periplasm] + H+ [periplasm] → D-Alanine [cytosol] + H+ [cytosol] | several | - | cycA [ECW_m4572] | -
DHAtpp: Dihydroxyacetone transport via facilitated diffusion (periplasm) | Dihydroxyacetone [periplasm] ⇌ Dihydroxyacetone [cytosol] | several | - | - | -
DAPabcpp: M-diaminopimelic acid ABC transport (periplasm) | Meso-2,6-Diaminoheptanedioate [periplasm] + ATP [cytosol] + H2O [cytosol] → Meso-2,6-Diaminoheptanedioate [cytosol] + ADP [cytosol] + H+ [cytosol] + Phosphate [cytosol] | several | - | - | -
CPGNabcpp: Coprogen transport via ABC system (periplasm) | ATP [cytosol] + Coprogen [periplasm] + H2O [cytosol] → ADP [cytosol] + Coprogen [cytosol] + H+ [cytosol] + Phosphate [cytosol] | several | - | fhuB [ECW_m0150] and fhuC [ECW_m0148] and fhuD [ECW_m0149] | -
DCYTt2pp: Deoxycytidine transport in via proton symport (periplasm) | Deoxycytidine [periplasm] + H+ [periplasm] → Deoxycytidine [cytosol] + H+ [cytosol] | several | - | nupC [ECW_m2625] or nupG [ECW_m3222] | -
DDGLCNt2rpp: 2-dehydro-3-deoxy-D-gluconate transport via proton symport, reversible (periplasm) | 2-Dehydro-3-deoxy-D-gluconate [periplasm] + H+ [periplasm] ⇌ 2-Dehydro-3-deoxy-D-gluconate [cytosol] + H+ [cytosol] | several | - | kdgT [ECW_m4218] | -
DINSt2pp: Deoxyinosine transport in via proton symport (periplasm) | Deoxyinosine [periplasm] + H+ [periplasm] → Deoxyinosine [cytosol] + H+ [cytosol] | several | - | nupG [ECW_m3222] | -
DGSNt2pp: Deoxyguanosine transport in via proton symport (periplasm) | Deoxyguanosine [periplasm] + H+ [periplasm] → Deoxyguanosine [cytosol] + H+ [cytosol] | several | - | nupG [ECW_m3222] | -
DMSOtpp: Dimethyl sulfoxide transport via diffusion (periplasm) | Dimethyl sulfoxide [periplasm] ⇌ Dimethyl sulfoxide [cytosol] | several | - | none (spontaneous) | -
DURIt2pp: Deoxyuridine transport in via proton symport (periplasm) | Deoxyuridine [periplasm] + H+ [periplasm] → Deoxyuridine [cytosol] + H+ [cytosol] | several | - | nupG [ECW_m3222] or nupC [ECW_m2625] | -
DSERt2pp: D-serine transport in via proton symport (periplasm) | H+ [periplasm] + D-Serine [periplasm] → H+ [cytosol] + D-Serine [cytosol] | several | - | cycA [ECW_m4572] | -
CRNabcpp: L-carnitine transport via ABC system (periplasm) | ATP [cytosol] + L-Carnitine [periplasm] + H2O [cytosol] → ADP [cytosol] + L-Carnitine [cytosol] + H+ [cytosol] + Phosphate [cytosol] | several | - | proV [ECW_m2874] and proW [ECW_m2875] and proX [ECW_m2876] | -
CRNt2rpp: L-carnitine outward transport (H+ antiport) | L-Carnitine [periplasm] + H+ [periplasm] ⇌ L-Carnitine [cytosol] + H+ [cytosol] | several | - | proP [ECW_m4471] | -
ETOHtrpp: Ethanol reversible transport via diffusion (periplasm) | Ethanol [periplasm] ⇌ Ethanol [cytosol] | several | - | none (spontaneous) | -
CRNt7pp: Carnitine/butyrobetaine antiporter (periplasm) | L-Carnitine [periplasm] + Gamma-butyrobetaine [cytosol] → L-Carnitine [cytosol] + Gamma-butyrobetaine [periplasm] | several | - | caiT [ECW_m0040] | -
F6Pt6_2pp: Fructose-6-phosphate transport via phosphate antiport (periplasm) | D-Fructose 6-phosphate [periplasm] + 2 Phosphate [cytosol] → D-Fructose 6-phosphate [cytosol] + 2 Phosphate [periplasm] | several | - | uhpT [ECW_m3964] | -
CSNt2pp: Cytosine transport in via proton symport (periplasm) | Cytosine [periplasm] + H+ [periplasm] → Cytosine [cytosol] + H+ [cytosol] | several | - | codB [ECW_m0414] | -
CTBTabcpp: Crotonobetaine transport via ABC system (periplasm) | ATP [cytosol] + Crotonobetaine [periplasm] + H2O [cytosol] → ADP [cytosol] + Crotonobetaine [cytosol] + H+ [cytosol] + Phosphate [cytosol] | several | - | proV [ECW_m2874] and proW [ECW_m2875] and proX [ECW_m2876] | -
CTBTt2rpp: Cronobetaine outward transport (H+ antiport) | Crotonobetaine [periplasm] + H+ [periplasm] ⇌ Crotonobetaine [cytosol] + H+ [cytosol] | several | - | proP [ECW_m4471] | -
ETHAt2pp: Ethanolamine transport in via proton symport | Ethanolamine [periplasm] + H+ [periplasm] → Ethanolamine [cytosol] + H+ [cytosol] | several | - | - | -
FALDtpp: Formaldehyde transport via diffusion (periplasm) | Formaldehyde [periplasm] ⇌ Formaldehyde [cytosol] | several | - | none (spontaneous) | -
ETHSO3abcpp: Ethanesulfonate transport via ABC system (periplasm) | ATP [cytosol] + Ethanesulfonate [periplasm] + H2O [cytosol] → ADP [cytosol] + Ethanesulfonate [cytosol] + H+ [cytosol] + Phosphate [cytosol] | several | - | ssuA [ECW_m1046] and ssuB [ECW_m1043] and ssuC [ECW_m1044] | -
FEENTERtpp: Enterochelin transport (secretion) | Enterochelin [cytosol] + H+ [periplasm] → Enterochelin [periplasm] + H+ [cytosol] | several | - | entS [ECW_m0646] | -
FUMt2_2pp: Fumarate transport via proton symport (2 H) (periplasm) | Fumarate [periplasm] + 2 H+ [periplasm] → Fumarate [cytosol] + 2 H+ [cytosol] | several | - | dctA [ECW_m3791] | -
FUMt2_3pp: Fumarate transport via proton symport (3 H) (periplasm) | Fumarate [periplasm] + 3 H+ [periplasm] → Fumarate [cytosol] + 3 H+ [cytosol] | several | - | dcuA [ECW_m4499] or dcuB [ECW_m4483] or dcuC [ECW_m0676] | -
G3PCabcpp: Sn-glycerol-3-phosphocholine transport via ABC system (periplasm) | ATP [cytosol] + Sn-Glycero-3-phosphocholine [periplasm] + H2O [cytosol] → ADP [cytosol] + Sn-Glycero-3-phosphocholine [cytosol] + H+ [cytosol] + Phosphate [cytosol] | several | - | ugpA [ECW_m3711] and ugpB [ECW_m3712] and ugpC [ECW_m3709] and ugpE [ECW_m3710] | -
G3PEabcpp: Sn-glycerol-3-phosphoethanolamine transport via ABC system (periplasm) | ATP [cytosol] + Sn-Glycero-3-phosphoethanolamine [periplasm] + H2O [cytosol] → ADP [cytosol] + Sn-Glycero-3-phosphoethanolamine [cytosol] + H+ [cytosol] + Phosphate [cytosol] | several | - | ugpA [ECW_m3711] and ugpB [ECW_m3712] and ugpC [ECW_m3709] and ugpE [ECW_m3710] | -
CYNTt2pp: Cyanate transport via proton symport (periplasm) | Cyanate [periplasm] + H+ [periplasm] → Cyanate [cytosol] + H+ [cytosol] | several | - | cynX [ECW_m0419] | -
G3PGabcpp: Sn-glycerol-3-phosphoglycerol transport via ABC system (periplasm) | ATP [cytosol] + Glycerophosphoglycerol [periplasm] + H2O [cytosol] → ADP [cytosol] + Glycerophosphoglycerol [cytosol] + H+ [cytosol] + Phosphate [cytosol] | several | - | ugpA [ECW_m3711] and ugpB [ECW_m3712] and ugpC [ECW_m3709] and ugpE [ECW_m3710] | -
FRULYSt2pp: Fructoselysine transport via proton symport (periplasm) | Fructoselysine [periplasm] + H+ [periplasm] → Fructoselysine [cytosol] + H+ [cytosol] | several | - | frlA [ECW_m3626] | -
FRUURt2rpp: D-fructuronate transport via proton symport, reversible (periplasm) | D-Fructuronate [periplasm] + H+ [periplasm] ⇌ D-Fructuronate [cytosol] + H+ [cytosol] | several | - | gntP [ECW_m4678] | -
FRUpts2pp: Fructose transport via PEP:Pyr PTS (f6p generating) (periplasm) | D-Fructose [periplasm] + Phosphoenolpyruvate [cytosol] → D-Fructose 6-phosphate [cytosol] + Pyruvate [cytosol] | several | - | manX [ECW_m1987] and manY [ECW_m1988] and manZ [ECW_m1989] and ptsH [ECW_m2644] and ptsI [ECW_m2645] | -